Organism: Natronomonas pharaonis (Natronobacterium pharaonis)

Member: Succinate dehydrogenase hydrophobic membrane anchor subunit, gene sdhD, UniProt P72109
  Cofactors: heme
  Location: Cell membrane; Multi-pass membrane protein
  Function: Membrane-anchoring subunit of succinate dehydrogenase (SDH).

Pathway: tricarboxylic acid cycle (carbohydrate metabolism) in Natronomonas pharaonis (Natronobacterium pharaonis).
